Possible Homo sapiens genes, matched automatically to the figure's text: MDM2, BID, IDH2, SIRT3
Possible Mus musculus genes, matched automatically to the figure's text: Hk, Myc, Mdm2, Bid, Idh2, pk, Sirt3

Caption: Scheme of the metabolic effect in control and differentiated SH-SY5Y cells. Major metabolic transformations in differentiated SH-SY5Y cells compared with control cells are shown. The brighter colors indicate the increased expression and/or activity of the indicated protein. White nuanced indicate the total absence of protein expression found in the performed experiments. In cancer cells, a high rate of glycolysis is observed with highly increased glucose uptake even under normoxic conditions, while respiration remains almost unchanged (aerobic glycolysis). The major mediators of the metabolic shift toward increased glycolytic flux are, in our experiments, c-c-Myc, p53, Akt, PK and IDH. The less PK activity in cancer cells increases the concentrations of glycolytic intermediates. The survival signals lead to translocation of HK to the mitochondrial membrane through the Akt signaling pathway helped by c-Myc and p53. Mitochondria-bound HK confers an advantage to utilize ATP for phosphorylating glucose and, at the same time, mitochondrial HK negatively modulates Bid preventing the release of cytochrome c into cytosol and cell death. High IDH expression probably are involved in the early steps of initiating Warburg effect and help the cancer cells to maintain this metabolic state. After induction, in SH-SY5Y differentiated cells the shift in energy metabolism eventually leads to the oxidation of nutrients via oxidative phosphorylation. An increase in the PK activity, due mainly to the PKM1, continuously generates pyruvate, which is transported into mitochondria and further metabolized via the tricarboxylic acid cycle. The almost nonexistent IDH2 expression helps to maintain the citrate in this oxidative metabolic way. The disappearance of c-Myc and p53 with the lowest Akt expression and the increase in SIRT3 activity also induce the detachment of HK and increase the mitochondrial activity
Paper: Differentiation of human neuroblastoma cells toward the osteogenic lineage by mTOR inhibitor. A Carpentieri, et al. Cell Death Dis. 2015 Nov;6(11):e1974. PMC4670915, F5
Pathway figure: Scheme of the metabolic effect in control and differentiated SH-SY5Y cells
